20alpha-Hydroxycholesterol
KEGG compound C05500
Also called: 20-Hydroxycholesterol

Properties:
- Formula: C27H46O2
- Exact mass: 402.3498
- Mol weight: 402.65

Reactions:
- Cholesterol + Oxygen + 2 H+ + 2 Reduced adrenal ferredoxin <=> 20alpha-Hydroxycholesterol + H2O + 2 Oxidized adrenal ferredoxin (R01454, EC 1.14.15.6)
- 20alpha-Hydroxycholesterol + [Reduced NADPH---hemoprotein reductase] + Oxygen <=> 17alpha,20alpha-Dihydroxycholesterol + [Oxidized NADPH---hemoprotein reductase] + H2O (R04853, EC 1.14.14.19)
- 20alpha-Hydroxycholesterol + Oxygen + 2 Reduced adrenal ferredoxin + 2 H+ <=> 20alpha,22beta-Dihydroxycholesterol + H2O + 2 Oxidized adrenal ferredoxin (R04854, EC 1.14.15.6)

Pathways:
- Steroid hormone biosynthesis (map00140)
- Metabolic pathways (map01100)

Modules:
- Steroid hormone biosynthesis, cholesterol => pregnenolone => progesterone (M00107)

Classification:
- Lipids > ST  Sterol lipids > ST01 Sterols > ST0101 Cholesterol and derivatives

Cross-references:
- CAS: 516-72-3
- PubChem: 7853
- ChEBI: 1296
- LIPIDMAPS: LMST01010201
- PDB-CCD: HCD[PDBj]
- J-GLOBAL: J631.217I
